MNXR101835: Beta-N-acetylhexosaminidase, lysosomal

Reaction: Chondroitin sulfate E (GalNAc4,6diS-GlcA), degradation product 6 (MNXM10957) + H2O (WATER) = N-acetyl-D-galactosamine (MNXM1105933) + Chondroitin sulfate E (GalNAc4,6diS-GlcA), degradation product 7 (MNXM8412)
Not balanced or not checked.
Compounds:
- Chondroitin sulfate E (GalNAc4,6diS-GlcA), degradation product 6 (MNXM10957; biggM:cs_e_deg6)
- H2O (WATER; mnx:WATER), H2O, charge 0, SMILES [H]O[H]
- N-acetyl-D-galactosamine (MNXM1105933; chebi:28037), C8H15NO6, charge 0, SMILES CC(=O)N[C@H]1C(O)O[C@H](CO)[C@H](O)[C@@H]1O
- Chondroitin sulfate E (GalNAc4,6diS-GlcA), degradation product 7 (MNXM8412; biggM:cs_e_deg7)

The same reaction in each source database:
- BiGG NACHEX9ly (Beta-N-acetylhexosaminidase, lysosomal): N-Acetyl-D-galactosamine + Chondroitin sulfate E (GalNAc4,6diS-GlcA), degradation product 7 = Chondroitin sulfate E (GalNAc4,6diS-GlcA), degradation product 6 + H2O H2O
